Events in order:
1. Key event: Decreased, Insulin-like peptide 3 (INSL3) [molecular level]
2. Key event: Impaired inguinoscrotal testicular descent phase [organ level]
3. Adverse outcome: Malformation, cryptorchidism - maldescended testis [organ level]

Causal links:
- Impaired inguinoscrotal testicular descent phase -> Malformation, cryptorchidism - maldescended testis (adjacent, evidence high)
- Decreased, Insulin-like peptide 3 (INSL3) -> Impaired inguinoscrotal testicular descent phase (non-adjacent, evidence high)

Taxa (evidence): mammals (moderate)
Life stages: During development and at adulthood (high)
Sex: Male (high)

Name: Decreased Insulin-like peptide 3 (INSL3) leads to Malformation, cryptorchidism - maldescended testis
Adverse outcome pathway 528, AOP-Wiki. Short name: Decreased INSL3 leads to Increased, cryptorchidism

Abstract:
Cryptorchidism is an adverse outcome often observed among a group of male reproductive abnormalities caused by organ malformation (epididymis, vas deferens, seminal vesicles, prostate, external genitalia) during development (Drake et al. 2009; Palermo et al. 2021). These reproductive abnormalities have been observed in studies of laboratory mice and rats exposed to phthalates during in utero development, in attempts to understand the gene expression/inhibition, hormone levels, and other factors leading to the observed adverse outcomes. Studies in laboratory mammals have allowed researchers to target the role of individual genes by knockout gene studies, and target critical developmental windows by timed exposure to toxicants, to explore the mechanisms leading to reproductive defects similar to human birth defects observed in clinical studies (Review in Foster 2006). Although a molecular initiating event isn’t well established, decreased Insulin-like peptide 3 (INSL3) has been linked to failure of ligaments to develop properly, with resulting cryptorchidism (failure of testes to descend properly; Nef and Parada 1999; Zimmermann et al. 1999; Bogatcheva et al. 2003; Wilson et al. 2007; Kaftanovskaya et al. 2011). Decreased androgen(s) levels have been advanced as plausible hormones responsible for abnormal development, but whether testosterone or another hormone is responsible has not yet been definitively demonstrated.

Background:
This Adverse Outcome Pathway (AOP) was developed as part of an Environmental Protection Agency effort to represent putative AOPs from peer-reviewed literature which were heretofore unrepresented in the AOP-Wiki. The originating work for this AOP was: Palermo, C.M., Foreman, J.E., Wikoff, D.S., and Lea, I. 2021. Development of a putative adverse outcome pathway network for male rat reproductive tract abnormalities with specific considerations for the androgen sensitive window of development. Current Research in Toxicology 2: 254–271. This publication, and the work cited within, were used create and support this AOP and its respective KE and KER pages.
Phthalates are of increasing human health concern because of increased use and accumulating evidence of disruption of reproductive development in vertebrates. First detected in laboratory mammals, exposure to phthalates and other toxicants in utero when male sexual differentiation is occurring have resulted in increased malformation of reproductive organs, failure of male characteristics to develop, and failure of proper positioning of organs (ex. hypospadias and cryptorchidism). Clinical studies in humans have used laboratory mammal data to help understand and treat conditions exhibited by individual people. This AOP focuses on the pathway leading to increased cryptorchidism, via impaired testicular descent, and initiated by decreased Insulin-like peptide 3 (INSL3) gene expression.
The focus of the originating work was to use an AOP framework to integrate lines of evidence from multiple disciplines based on evolving guidance developed by the Organization for Economic Cooperation and Development (OECD). Palermo et al. (2021) provided network analysis based on two literature searches: 1. rodent male reproductive development abnormalities using key terms; 2. effects of low molecular weight phthalates (LMWPs) during the rodent male programming window (MPW) of development. Relevant key events and key event relationships were narrowed by focusing on empirical studies related to ‘rat phthalate syndrome’ which resulted in 3 recommended Adverse Outcome Pathways: 1. INSL expression to cryptorchidism (see this AOP 528 for related content); 2. COUP-TFII expression to hypospadias (see AOP 527 for related content); 3. COUP-TFII expression to altered sperm maturation (see AOP 526 for related content).

Development strategy:
The originating authors conducted a literature search to develop a database of publications categorized by discipline or field of study: toxicology, epidemiology, exposure, and gene-environment interaction. The literature search relied on standard search engines such as Web of Science and Google Scholar, and the search strategy focused on toxicants known to lead to male reproductive abnormalities in organisms. The originating authors reviewed references from individual citations to identify additional studies not captured through the literature search itself. They then included all relevant publications through 2023.
The scope of the aforementioned EPA project was limited to re-representing the AOP(s) as presented in the originating publication. The literature used to support this AOP and its constituent pages began with the originating publication and followed to the primary, secondary, and tertiary works cited therein. KE and KER page creation and re-use was determined using Handbook principles where page re-use was preferred.

Overall assessment:
1. Support for Biological Plausibility of Key Event Relationships: Is there a mechanistic relationship between KEup and KEdown consistent with established biological knowledge?
Key Event Relationship (KER) | Level of Support Strong = Extensive understanding of the KER based on extensive previous documentation and broad acceptance.
Relationship 3174: Decreased Insulin-like peptide 3 (INSL3) leads to Impaired inguinoscrotal testicular descent phase | Strong support. The relationship between decrease in Insulin-like peptide 3 (INSL3) expression to impaired inguinoscrotal testicular descent is broadly accepted and consistently supported across lab mice, lab rats, and clinical human studies.
Relationship 1938: Impaired inguinoscrotal testicular descent phase leads to Malformation, cryptorchidism - maldescended testis | Strong support. Impaired inguinoscrotal testicular descent is the mechanism in which cryptorchidism results, and is broadly accepted and consistently supported across lab mice, lab rats, and clinical human studies.
Overall | Strong support. Extensive understanding of the relationships between events from empirical studies from a variety of taxa, including frequent testing in lab mammals.

Domain of applicability:
Life Stage: Problems first can be observed during development, with adverse outcome manifesting in mature individuals.
Sex: Applies to males.
Taxonomic: Appears to be present broadly in mammals, with most representative studies in mammals (humans, lab mice, lab rats). Restricted to organisms with descended testes.

Essentiality of the key events:
2. Essentiality of Key Events: Are downstream KEs and/or the AO prevented if an upstream KE is blocked?
Key Event (KE) | Level of Support Strong = Direct evidence from specifically designed experimental studies illustrating essentiality and direct relationship between key events. Moderate = Indirect evidence from experimental studies inferring essentiality of relationship between key events due to difficulty in directly measuring at least one of key events.
KE 2214: Decreased Insulin-like peptide 3 (INSL3) | Moderate support. Decrease in Insulin-like peptide 3 (INSL3) expression results in impaired inguinoscrotal testicular descent. Decreased androgen(s) levels have been advanced as plausible hormones responsible for abnormal development, but whether testosterone or another hormone is responsible has not yet been definitively demonstrated. Evidence is available from toxicant, gene-knockout, and histology studies. Best evidence for essentiality of INSL3 is in knock-out gene studies resulting in impaired testicular descent.
KE 1615 Impaired inguinoscrotal testicular descent phase | Strong support. Impaired inguinoscrotal testicular descent is the mechanism in which cryptorchidism results. Evidence is available from toxicant and histology studies. Impaired testicular descent directly results in crytorchidism.
AO 1616 Malformation, cryptorchidism - maldescended testis | This is the final event of the AOP.
Overall | Moderate to strong support. Direct evidence from empirical studies from laboratory mammals for most key events, with more inferential evidence for gene expression and protein studies.

Weight of evidence:
3. Empirical Support for Key Event Relationship: Does empirical evidence support that a change in KEup leads to an appropriate change in KEdown?
Key Event Relationship (KER) | Level of Support Strong = Experimental evidence from exposure to toxicant shows consistent change in both events across taxa and study conditions.
Relationship 3174: Decreased Insulin-like peptide 3 (INSL3) leads to Impaired inguinoscrotal testicular descent phase | Strong support. Decreases in Insulin-like peptide 3 (INSL3) expression lead to impaired inguinoscrotal testicular descent, primarily from gene-knock out studies, as well as changes in gene expression/histology after exposure to chemical stressors.
Relationship 1938: Impaired inguinoscrotal testicular descent phase leads to Malformation, cryptorchidism - maldescended testis | Strong support. Impaired inguinoscrotal testicular descent phase directly results in cryptorchidism.
Overall | Strong support. Extensive understanding of the relationships between events from empirical studies from a variety of taxa, including frequent testing in lab mammals.

Known modulating factors:
Modulating Factor (MF) | Influence or Outcome | KER(s) involved
| |

References:
Bogatcheva, N.V., Truong, A., Feng, S., Engel, W., Adham, I.M., and Agoulnik, A.I. 2003. GREAT/LGR8 Is the Only Receptor for Insulin-Like 3 Peptide. Molecular Endocrinology 17(12):2639–2646.
Drake, A.J., van den Driesche, S., Scott, H.M., Hutchinson, G.R., Seckl, J.R. and Sharpe, R.M. 2009. Glucocorticoids Amplify Dibutyl Phthalate-Induced Disruption of Testosterone Production and Male Reproductive Development. Endocrinology 150(11): 5055–5064.
Foster, P.M.D. 2006. Disruption of reproductive development in male rat offspring following in utero exposure to phthalate esters. International Journal of Andrology 29: 140–147.
Kaftanovskaya, E.M., Feng, S., Huang, Z., Tan, Y., Barbara, A.M., Kaur, S., Troung, A., Gorlov, I.P., and Agoulnik, A.I. 2011. Suppression of Insulin-Like3 Receptor Reveals the Role of β-Catenin and Notch Signaling in Gubernaculum Development. Molecular Endocrinology 25: 170–183.
Nef, S. and Parada, L.F. 1999. Cryptorchidism in mice mutant for Insl3. Nature Genetics 22: 295-299.
Palermo, C.M., Foreman, J.E., Wikoff, D.S., and Lea, I. 2021. Development of a putative adverse outcome pathway network for male rat reproductive tract abnormalities with specific considerations for the androgen sensitive window of development. Current Research in Toxicology 2: 254–271.
Wilson, V.S., Howdeshell, K.L., Lambright, C.S., Furr, J., and Gray, Jr., L.E. 2007. Differential expression of the phthalate syndrome in male Sprague–Dawley and Wistar rats after in utero DEHP exposure. Toxicology Letters 170: 177–184.
Zimmermann, S., Steding, G., Emmen, J.M.A., Brinkmann, A.O., Nayernia, K., Holstein, A.F., Engel, W., and Adham, I.M. 1999. Targeted Disruption of the Insl3 Gene Causes Bilateral Cryptorchidism. Molecular Endocrinology 13(5): 681-691.